Possible Homo sapiens genes, matched automatically to the figure's text: NFATC1, CTSK, MMP9, DCSTAMP, ACP5
Possible Mus musculus genes, matched automatically to the figure's text: Nfatc1, Ctsk, Mmp9, Dcstamp, Acp5

Caption: Proposed scheme for Lon suppression of osteoclast production. Titanium particles stimulate macrophages and other cells to release pro-inflammatory substances (such as IL-1β and TNF-α) which bind to the inflammatory receptors or increase osteoclast-related cytokines, such as RANKL. When RANKL binds to RANK, NF-κB and MAPKs (including P38, JNK and ERK) pathways are activated, following the nuclear translocation and auto-amplification of NFATc1. As a result, the osteoclast-relevant genes such as Ctsk, c-fos, Mmp9, Dcstamp, and Acp5 are upregulated. Our results demonstrate for the first time that Lon inhibited FTase to attenuate the activation of ERK pathways, subsequently resulted in decreasing of NFATc1 as well as its downstream gens. Acp5, acid phosphatase 5, tartrate resistant; AP-1, activator protein 1; c-fos, Proto-oncogene C-Fos; Ctsk, Cathepsin K; Dcstamp, dendritic cell-specific transmembrane protein; FTase, farnesyltransferase; IL-1β, interleukin-1 beta; Lon, Lonafarnib; Mmp9, matrix metalloproteinase-9; NFATc1, nuclear factor of activated T cells 1; RANKL, receptor activator of nuclear factor-κB ligand; TNF-α, tumor necrosis factor-alpha.
Paper: Lonafarnib Inhibits Farnesyltransferase via Suppressing ERK Signaling Pathway to Prevent Osteoclastogenesis in Titanium Particle-Induced Osteolysis. Linke Huang, et al. Front Pharmacol. 2022;13:848152. PMC8921770, F9
Pathway figure: Lonafarnib Inhibits Farnesyltransferase via Suppressing ERK Signaling Pathway to Prevent Osteoclastogenesis in Titanium Particle-Induced Osteolysis
